Ligand: erdafitinib
Type: synthetic organic, approved drug

Targets:
fibroblast growth factor receptor 1 [FGFR1] (inhibitor, inhibition, non-selective; pIC50 8.9; human)
fibroblast growth factor receptor 2 [FGFR2] (inhibitor, inhibition, non-selective; pIC50 8.6; human)
fibroblast growth factor receptor 3 [FGFR3] (inhibitor, inhibition, non-selective; pIC50 8.5; human)
fibroblast growth factor receptor 4 [FGFR4] (inhibitor, inhibition, non-selective; pIC50 8.2; human)
kinase insert domain receptor [KDR] (inhibitor, inhibition; pIC50 7.4; human)